Subunit: EIF2AK2
Organism: Homo sapiens

Complexes listed under this subunit:
- EIF2AK2 x2 [PDB; PDB:6d3k, PDB:3uiu]